CF I (CF I [nucleoplasm])
Signalling relations curated in SPIKE. Organism: Homo sapiens.
Generated from Reactome CF_I__nucleoplasm_1
Cleavage Factor Im

Complex with members: NUDT21, CPSF6
Member of: Cleavage and Polyadenylation Complex (complex)
Downstream: CF I activates (+) UGUA element by physical interaction [Brown 2003, PMID 14690600]
Interacts with: CstF [PMID 20211174]; CF II [PMID 20211174]